SynGO synapse annotation of Ywhaq
GO-CAM causal activity model. Organism: Rattus norvegicus.
Rationale: From Results section: 2nd section, 5th paragraph: "both 14-3-3h and rEag1 proteins were present in the SPM fraction, implying a co-localization of the two proteins in the synapse" ... "we found that rEag1 as well as 14-3-3h were detected in both the PSD I and the PSD II fractions.". Experimental description: fig 6. (from results section) "Via sucrose gradient centrifugation, the P2 fraction of rat forebrain homogenates was separated into multiple fractions, from which we collected the synaptosomal (SPM) fraction."
Gene products: Ywhaq

Annotated activities:
1. activity of Ywhaq [cell fractionation, immunodetection assay, qualitative western immunoblotting: PMID 22911758]
   occurs in: synapse (part of forebrain) [PMID 22911758]